Relations of Homo sapiens ZC3H12B in Comparative Toxicogenomics Database, through Pathway Commons
Gene-to-gene relations here were derived automatically, often by joining two papers through a shared chemical. They need not mean that one gene acts on the other.

ZC3H12B has its expression controlled by NOG [PMID 27188386].
ZC3H12B is affected by 17beta-estradiol [PMID 31614463]; CGP 52608 [PMID 28238834]; aflatoxin M1 [PMID 30928695]; aristolochic acid A [PMID 33212167]; benzo[a]pyrene [PMID 27901495]; cisplatin [PMID 27392435]; dorsomorphin [PMID 27188386]; entinostat [PMID 26272509, 27188386]; methylmercury chloride [PMID 28001369]; sunitinib [PMID 31533062]; temozolomide [PMID 31758290]; tris(2-butoxyethyl) phosphate [PMID 29024780]; valproic acid [PMID 24935251, 28001369].
ZC3H12B is in a complex with RORA.